Organism: Clostridium botulinum (strain ATCC 19397 / Type A)

Member: D-alanine--D-alanine ligase, gene ddl (CLB_0493), UniProt A7FPH8, EC 6.3.2.4
  2 D-alanine + ATP = D-alanyl-D-alanine + ADP + phosphate + H(+) [RHEA:11224]
  Cofactors: Mg(2+), Mn(2+)
  Location: Cytoplasm
  Evidence for the pathway: by sequence model
Member: UDP-N-acetylglucosamine 1-carboxyvinyltransferase, gene murA (CLB_3647), UniProt A7FZC7, EC 2.5.1.7
  phosphoenolpyruvate + UDP-N-acetyl-alpha-D-glucosamine = UDP-N-acetyl-3-O-(1-carboxyvinyl)-alpha-D-glucosamine + phosphate [RHEA:18681]
  Location: Cytoplasm
  Evidence for the pathway: by sequence model
Member: UDP-N-acetylenolpyruvoylglucosamine reductase, gene murB (CLB_3434), UniProt A7FYX2, EC 1.3.1.98
  UDP-N-acetyl-alpha-D-muramate + NADP(+) = UDP-N-acetyl-3-O-(1-carboxyvinyl)-alpha-D-glucosamine + NADPH + H(+) [RHEA:12248]
  Cofactors: FAD
  Location: Cytoplasm
  Evidence for the pathway: by sequence model
Member: UDP-N-acetylmuramate--L-alanine ligase, gene murC (CLB_3629), UniProt A7FPH5, EC 6.3.2.8
  UDP-N-acetyl-alpha-D-muramate + L-alanine + ATP = UDP-N-acetyl-alpha-D-muramoyl-L-alanine + ADP + phosphate + H(+) [RHEA:23372]
  Location: Cytoplasm
  Function: Cell wall formation.
  Evidence for the pathway: by sequence model
Member: UDP-N-acetylmuramoylalanine--D-glutamate ligase, gene murD (CLB_3591), UniProt A7FZA3, EC 6.3.2.9
  UDP-N-acetyl-alpha-D-muramoyl-L-alanine + D-glutamate + ATP = UDP-N-acetyl-alpha-D-muramoyl-L-alanyl-D-glutamate + ADP + phosphate + H(+) [RHEA:16429]
  Location: Cytoplasm
  Evidence for the pathway: by sequence model
Member: UDP-N-acetylmuramoyl-L-alanyl-D-glutamate--2,6-diaminopimelate ligase, gene murE (CLB_1482), UniProt A7FTY1, EC 6.3.2.13
  UDP-N-acetyl-alpha-D-muramoyl-L-alanyl-D-glutamate + meso-2,6-diaminopimelate + ATP = UDP-N-acetyl-alpha-D-muramoyl-L-alanyl-gamma-D-glutamyl-meso-2,6-diaminopimelate + ADP + phosphate + H(+) [RHEA:23676]
  Cofactors: Mg(2+)
  Location: Cytoplasm
  Function: Catalyzes the addition of meso-diaminopimelic acid to the nucleotide precursor UDP-N-acetylmuramoyl-L-alanyl-D-glutamate (UMAG) in the biosynthesis of bacterial cell-wall peptidoglycan.
  Evidence for the pathway: by sequence model
Member: UDP-N-acetylglucosamine--N-acetylmuramyl-(pentapeptide) pyrophosphoryl-undecaprenol N-acetylglucosamine transferase, gene murG (CLB_2702), UniProt A7FX11, EC 2.4.1.227
  di-trans,octa-cis-undecaprenyl diphospho-N-acetyl-alpha-D-muramoyl-L-alanyl-D-glutamyl-meso-2,6-diaminopimeloyl-D-alanyl-D-alanine + UDP-N-acetyl-alpha-D-glucosamine = di-trans,octa-cis-undecaprenyl diphospho-[N-acetyl-alpha-D-glucosaminyl-(1->4)]-N-acetyl-alpha-D-muramoyl-L-alanyl-D-glutamyl-meso-2,6-diaminopimeloyl-D-alanyl-D-alanine + UDP + H(+) [RHEA:31227]
  Location: Cell membrane; Peripheral membrane protein; Cytoplasmic side
  Function: Cell wall formation. Catalyzes the transfer of a GlcNAc subunit on undecaprenyl-pyrophosphoryl-MurNAc-pentapeptide (lipid intermediate I) to form undecaprenyl-pyrophosphoryl-MurNAc-(pentapeptide)GlcNAc (lipid intermediate II).
  Evidence for the pathway: by sequence model
Member: Glutamate racemase, gene murI (CLB_3644), UniProt A7FZC4, EC 5.1.1.3
  L-glutamate = D-glutamate [RHEA:12813]
  Evidence for the pathway: by sequence model
Member: Penicillin-binding protein 1A, gene pbpA (CLB_3112), UniProt A7FY32, EC 2.4.99.28, 3.4.16.4
  [GlcNAc-(1->4)-Mur2Ac(oyl-L-Ala-gamma-D-Glu-L-Lys-D-Ala-D-Ala)](n)-di-trans,octa-cis-undecaprenyl diphosphate + beta-D-GlcNAc-(1->4)-Mur2Ac(oyl-L-Ala-gamma-D-Glu-L-Lys-D-Ala-D-Ala)-di-trans,octa-cis-undecaprenyl diphosphate = [GlcNAc-(1->4)-Mur2Ac(oyl-L-Ala-gamma-D-Glu-L-Lys-D-Ala-D-Ala)](n+1)-di-trans,octa-cis-undecaprenyl diphosphate + di-trans,octa-cis-undecaprenyl diphosphate + H(+) [RHEA:23708]
  Preferential cleavage: (Ac)2-L-Lys-D-Ala-|-D-Ala. Also transpeptidation of peptidyl-alanyl moieties that are N-acyl substituents of D-alanine.
  Location: Cell membrane; Single-pass type II membrane protein

Pathway: peptidoglycan biosynthesis (cell wall biogenesis) in Clostridium botulinum (strain ATCC 19397 / Type A).
